Regulon: CsoR regulon
Organism: Arthrobacter chlorophenolicus A6
Source: RegPrecise 3
Regulator type: Transcription factor
Regulation mode: repressor
Size: 4 genes in 2 operons
Method: comparative genomics reconstruction; positions are relative to the first gene's start codon
Biological process: Copper resistance
Effector: Copper ion, (Cu+)
Regulator family: CsoR
Regulator locus tag: Achl_3871
Regulog: CsoR - Micrococcineae

Regulated operons:
- csoR-copP-copA. Sites: ATACCCCCTGGGGGTAC at -53 (score 6.3); ATACCCCGACGGGGTAT at -28 (score 6). Genes: csoR (Achl_3871): Copper resistance transcriptional regulator CsoR, CsoR family; copP (Achl_3872): Heavy metal transport/detoxification protein; copA (Achl_3873): Copper-translocating P-type ATPase (EC 3.6.3.4).
- copB. Site: ATACCCCCTAGGGGTAT at -147 (score 6.5). Genes: copB (Achl_3030): Copper-translocating P-type ATPase (EC 3.6.3.4).
